Translation

Organism: Bacillus subtilis 168
Source: SubtiWiki functional category

Parent categories: Information processing > Protein synthesis, modification and degradation

Sub-categories: Ribosomal RNA; Aminoacyl-tRNA synthetases; Translation factors; Translation/ other; Translation/ other/ based on similarity; Ribosome quality control and ribosome rescue; rRNA modification and maturation; rRNA modification and maturation/ based on similarity; Ribosomal protein/ based on similarity; Ribosome assembly; tRNA; tRNA modification and maturation; tRNA modification and maturation/ based on similarity; Translation factor modification and maturation; Ribosomal proteins
